An enzyme class
Reactions measured:
- ADP + Phosphate + 3-Hydroxypropanoyl-CoA <-> ATP + Coenzyme A + 3-Hydroxypropanoate
- Coenzyme A + 3-Hydroxypropanoate <-> H2O + 3-Hydroxypropanoyl-CoA
- H2O + 3-Hydroxy-2-methylpropanoyl-CoA <-> Coenzyme A + 3-Hydroxy-2-methylpropanoate
- H2O + (S)-3-Hydroxyisobutyryl-CoA <-> Coenzyme A + (S)-3-Hydroxyisobutyrate

EC 3.1.2.4, 3-hydroxyisobutyryl-CoA hydrolase (SABIO-RK enzyme)
Other names: 3-hydroxy-2-methylpropanoyl-CoA hydrolase; 3-hydroxy-isobutyryl CoA hydrolase; HIB CoA deacylase
Class: Hydrolases > Acting on ester bonds > Thiolester hydrolases